CLEC4G (Homo sapiens): relations recorded in Comparative Toxicogenomics Database

CLEC4G is affected by N-methyl-4-phenylpyridinium [PMID 24810058]; benzo[a]pyrene [PMID 27901495]; fragrance [PMID 24768652]; methotrexate [PMID 24449571]; nickel atom [PMID 25583101]; rotenone [PMID 29955902]; valproic acid [PMID 29154799].